EC 5.3.1.14: L-rhamnose isomerase (BRENDA) (part 2 of 3)

Protein in Thermoanaerobacterium saccharolyticum: rhaA (D5LNE5) [Lin 2010]
Substrates and products in Thermoanaerobacterium saccharolyticum: D-allose <=> D-psicose [Lin 2010]; D-ribose -> D-ribulose [Lin 2010]; L-lyxose <=> L-xylulose [Lin 2010]; L-Mannose <=> L-Fructose [Lin 2010]; L-Rhamnose <=> L-Rhamnulose [Lin 2010]
Metals and ions in Thermoanaerobacterium saccharolyticum: Ca2+ (the enzyme shows 1% activity in the presence of 1 mM Ca2+ as compared to 1 mM Co2+) [Lin 2010]; Co2+ (100% activity in the presence of 1 mM Co2+) [Lin 2010]; Mg2+ (the enzyme shows 9% activity in the presence of 1 mM Mg2+ as compared to 1 mM Co2+) [Lin 2010]; Mn2+ (the enzyme shows 61% activity in the presence of 1 mM Mn2+ as compared to 1 mM Co2+) [Lin 2010]; the enzyme shows null activity in the absence of any ions, as well as in the presence of Cu2+ and K+ [Lin 2010]; Na+ (the enzyme shows 19% activity in the presence of 1 mM Na+ as compared to 1 mM Co2+) [Lin 2010]; Zn2+ (the enzyme shows 2% activity in the presence of 1 mM Zn2+ as compared to 1 mM Co2+) [Lin 2010]
KM in Thermoanaerobacterium saccharolyticum: 3.53 mM for D-ribose (at 65°C in 50 mM potassium phosphate buffer and 1 mM Co2+ at pH 7.0) [Lin 2010]; 3.53 mM for L-rhamnose (at 65°C in 50 mM potassium phosphate buffer and 1 mM Co2+ at pH 7.0) [Lin 2010]; 45.2 mM for L-Lyxose (at 65°C in 50 mM potassium phosphate buffer and 1 mM Co2+ at pH 7.0) [Lin 2010]; 58.9 mM for L-Mannose (at 65°C in 50 mM potassium phosphate buffer and 1 mM Co2+ at pH 7.0) [Lin 2010]; 121 mM for D-allose (at 65°C in 50 mM potassium phosphate buffer and 1 mM Co2+ at pH 7.0) [Lin 2010]
kcat in Thermoanaerobacterium saccharolyticum: 21.5 s-1 for D-ribose (at 65°C in 50 mM potassium phosphate buffer and 1 mM Co2+ at pH 7.0) [Lin 2010]; 30 s-1 for L-Mannose (at 65°C in 50 mM potassium phosphate buffer and 1 mM Co2+ at pH 7.0) [Lin 2010]; 33.9 s-1 for D-allose (at 65°C in 50 mM potassium phosphate buffer and 1 mM Co2+ at pH 7.0) [Lin 2010]; 180 s-1 for L-rhamnose (at 65°C in 50 mM potassium phosphate buffer and 1 mM Co2+ at pH 7.0) [Lin 2010]; 240 s-1 for L-Lyxose (at 65°C in 50 mM potassium phosphate buffer and 1 mM Co2+ at pH 7.0) [Lin 2010]
kcat/KM in Thermoanaerobacterium saccharolyticum: 0.15 mM-1 s-1 for D-ribose (at 65°C in 50 mM potassium phosphate buffer and 1 mM Co2+ at pH 7.0) [Lin 2010]; 0.28 mM-1 s-1 for D-allose (at 65°C in 50 mM potassium phosphate buffer and 1 mM Co2+ at pH 7.0) [Lin 2010]; 0.51 mM-1 s-1 for L-Mannose (at 65°C in 50 mM potassium phosphate buffer and 1 mM Co2+ at pH 7.0) [Lin 2010]; 5.3 mM-1 s-1 for L-Lyxose (at 65°C in 50 mM potassium phosphate buffer and 1 mM Co2+ at pH 7.0) [Lin 2010]; 50.8 mM-1 s-1 for L-rhamnose (at 65°C in 50 mM potassium phosphate buffer and 1 mM Co2+ at pH 7.0) [Lin 2010]
Specific activity in Thermoanaerobacterium saccharolyticum: 65.6 µmol/min/mg (crude extract, at 65°C in 50 mM potassium phosphate buffer and 1 mM Co2+ at pH 7.0) [Lin 2010]; 197 µmol/min/mg (after 3fold purification, at 65°C in 50 mM potassium phosphate buffer and 1 mM Co2+ at pH 7.0) [Lin 2010]
Subunits in Thermoanaerobacterium saccharolyticum: x * 48000, SDS-PAGE [Lin 2010]; x * 48960, calculated from amino acid sequence [Lin 2010]
Molecular weight in Thermoanaerobacterium saccharolyticum: 48000 Da (x * 48000, SDS-PAGE) [Lin 2010]; 48960 Da (x * 48960, calculated from amino acid sequence) [Lin 2010]
pH optimum in Thermoanaerobacterium saccharolyticum: 7 [Lin 2010]
Temperature optimum in Thermoanaerobacterium saccharolyticum: 75 °C [Lin 2010]
pH stability in Thermoanaerobacterium saccharolyticum: 5-9 (the enzyme is stable at pH values ranging from 5.0 to 9.0) [Lin 2010]
Thermal stability in Thermoanaerobacterium saccharolyticum: 40-70 °C (the activity is fully retained after 2 h incubation at 40-70°C) [Lin 2010]
Cloning in Thermoanaerobacterium saccharolyticum: expressed in Escherichia coli BL21-CodonPlus (DE3)-RIL cells [Lin 2010]
Purification in Thermoanaerobacterium saccharolyticum: heat treatment, nucleic acid precipitation, and Q-Sepharose column chromatography [Lin 2010]
Application in Thermoanaerobacterium saccharolyticum: food industry (L-rhamnose isomerase is used in rare sugar production) [Lin 2010]
Names used in Thermoanaerobacterium saccharolyticum: L-RhI [Lin 2010]

Protein in Dictyoglomus turgidum: Dtur_0427 (B8E1U6) [Kim 2013]
Natural substrates and products in Dictyoglomus turgidum: L-Rhamnose -> L-Rhamnulose (best substrate, conversion yield of 43%) [Kim 2013]
Substrates and products in Dictyoglomus turgidum: D-allose -> D-psicose [Kim 2013]; D-ribose -> D-ribulose (worst substrate) [Kim 2013]; L-fructose -> L-mannose [Kim 2013]; L-lyxose -> L-xylulose (second best substrate) [Kim 2013]; L-Mannose -> L-Fructose [Kim 2013]; L-xylulose -> L-lyxose [Kim 2013]
Metals and ions in Dictyoglomus turgidum: Mn2+ (activates) [Kim 2013]
KM in Dictyoglomus turgidum: 24.6 mM for L-rhamnose (at pH 8.0 and 75°C) [Kim 2013]; 33.4 mM for L-Lyxose (at pH 8.0 and 75°C) [Kim 2013]; 36.8 mM for L-Mannose (at pH 8.0 and 75°C) [Kim 2013]; 54.5 mM for D-ribose (at pH 8.0 and 75°C) [Kim 2013]; 61.5 mM for D-allose (at pH 8.0 and 75°C) [Kim 2013]; 63 mM for L-xylulose (at pH 8.0 and 75°C) [Kim 2013]; 73.2 mM for L-Fructose (at pH 8.0 and 75°C) [Kim 2013]
kcat in Dictyoglomus turgidum: 49 s-1 for D-ribose (at pH 8.0 and 75°C) [Kim 2013]; 81 s-1 for D-allose (at pH 8.0 and 75°C) [Kim 2013]; 116 s-1 for L-Fructose (at pH 8.0 and 75°C) [Kim 2013]; 130 s-1 for L-xylulose (at pH 8.0 and 75°C) [Kim 2013]; 155 s-1 for L-Mannose (at pH 8.0 and 75°C) [Kim 2013]; 195 s-1 for L-rhamnose (at pH 8.0 and 75°C) [Kim 2013]; 200 s-1 for L-Lyxose (at pH 8.0 and 75°C) [Kim 2013]
kcat/KM in Dictyoglomus turgidum: 0.9 mM-1 s-1 for D-ribose (at pH 8.0 and 75°C) [Kim 2013]; 1.3 mM-1 s-1 for D-allose (at pH 8.0 and 75°C) [Kim 2013]; 1.6 mM-1 s-1 for L-Fructose (at pH 8.0 and 75°C) [Kim 2013]; 2.1 mM-1 s-1 for L-xylulose (at pH 8.0 and 75°C) [Kim 2013]; 4.2 mM-1 s-1 for L-Mannose (at pH 8.0 and 75°C) [Kim 2013]; 6 mM-1 s-1 for L-Lyxose (at pH 8.0 and 75°C) [Kim 2013]; 7.9 mM-1 s-1 for L-rhamnose (at pH 8.0 and 75°C) [Kim 2013]
Subunits in Dictyoglomus turgidum: homotetramer (4 * 46695, calculated from amino acid sequence) [Kim 2013]; homotetramer (4 * 47000, His6-tagged enzyme, SDS-PAGE) [Kim 2013]
Molecular weight in Dictyoglomus turgidum: 46695 Da (4 * 46695, calculated from amino acid sequence) [Kim 2013]; 47000 Da (4 * 47000, His6-tagged enzyme, SDS-PAGE) [Kim 2013]; 185000 Da (gel filtration) [Kim 2013]
pH optimum in Dictyoglomus turgidum: 8 (maximum activities of both the free and immobilized enzymes for L-rhamnose isomerization) [Kim 2013]
Temperature optimum in Dictyoglomus turgidum: 75 °C (maximum activities of both the free and immobilized enzymes for L-rhamnose isomerization) [Kim 2013]
pH stability in Dictyoglomus turgidum: 8 (the half-lives of the free and immobilized enzymes are 28 and 112 h at pH 8.0 and 75°C in the presence of 1 mM Mn2+) [Kim 2013]
Thermal stability in Dictyoglomus turgidum: 75 °C (the half-lives of the free and immobilized enzymes are 28 and 112 h at pH 8.0 and 75°C in the presence of 1 mM Mn2+) [Kim 2013]
Cloning in Dictyoglomus turgidum: expressed in Escherichia coli ER2566 cells [Kim 2013]
Purification in Dictyoglomus turgidum: His-Trap HP column chromatography, and gel filtration [Kim 2013]

Protein in Caldicellulosiruptor saccharolyticus: rhaA (A4XHV7) [Lin 2011]
Natural substrates and products in Caldicellulosiruptor saccharolyticus: L-Rhamnose <=> L-Rhamnulose [Lin 2011]
Substrates and products in Caldicellulosiruptor saccharolyticus: D-allose -> D-psicose [Lin 2011]; D-ribose -> D-ribulose (very minimal activity toward D-ribose) [Lin 2011]; L-lyxose -> L-xylulose [Lin 2011]; L-Mannose -> L-Fructose [Lin 2011]
Metals and ions in Caldicellulosiruptor saccharolyticus: Co2+ (maximum activity in the presence of Co2+) [Lin 2011]; Mn2+ (the enzyme shows 58% of the maximum activity in the presence of Mn2+) [Lin 2011]; no activity in the presence of Na+, Mg2+, Ca2+, Cu2+, K+, and Zn2+ or in the absence of any ions [Lin 2011]
KM in Caldicellulosiruptor saccharolyticus: 1.03 mM for L-rhamnose (in 50 mM potassium phosphate buffer (pH 7.0) and 1 mM Co2+, at 65°C) [Lin 2011]; 3-3.5 mM for D-ribose (in 50 mM potassium phosphate buffer (pH 7.0) and 1 mM Co2+, at 65°C) [Lin 2011]; 3.64 mM for L-Mannose (in 50 mM potassium phosphate buffer (pH 7.0) and 1 mM Co2+, at 65°C) [Lin 2011]; 3.65 mM for L-Lyxose (in 50 mM potassium phosphate buffer (pH 7.0) and 1 mM Co2+, at 65°C) [Lin 2011]; 14.3 mM for D-allose (in 50 mM potassium phosphate buffer (pH 7.0) and 1 mM Co2+, at 65°C) [Lin 2011]
kcat in Caldicellulosiruptor saccharolyticus: 68.1 s-1 for D-allose (in 50 mM potassium phosphate buffer (pH 7.0) and 1 mM Co2+, at 65°C) [Lin 2011]; 78.7 s-1 for L-Mannose (in 50 mM potassium phosphate buffer (pH 7.0) and 1 mM Co2+, at 65°C) [Lin 2011]; 99.9 s-1 for L-rhamnose (in 50 mM potassium phosphate buffer (pH 7.0) and 1 mM Co2+, at 65°C) [Lin 2011]; 118 s-1 for D-ribose (in 50 mM potassium phosphate buffer (pH 7.0) and 1 mM Co2+, at 65°C) [Lin 2011]; 186 s-1 for L-Lyxose (in 50 mM potassium phosphate buffer (pH 7.0) and 1 mM Co2+, at 65°C) [Lin 2011]
kcat/KM in Caldicellulosiruptor saccharolyticus: 3.54 mM-1 s-1 for D-ribose (in 50 mM potassium phosphate buffer (pH 7.0) and 1 mM Co2+, at 65°C) [Lin 2011]; 4.77 mM-1 s-1 for D-allose (in 50 mM potassium phosphate buffer (pH 7.0) and 1 mM Co2+, at 65°C) [Lin 2011]; 21.6 mM-1 s-1 for L-Mannose (in 50 mM potassium phosphate buffer (pH 7.0) and 1 mM Co2+, at 65°C) [Lin 2011]; 50.8 mM-1 s-1 for L-Lyxose (in 50 mM potassium phosphate buffer (pH 7.0) and 1 mM Co2+, at 65°C) [Lin 2011]; 97.1 mM-1 s-1 for L-rhamnose (in 50 mM potassium phosphate buffer (pH 7.0) and 1 mM Co2+, at 65°C) [Lin 2011]
Specific activity in Caldicellulosiruptor saccharolyticus: 14.8 µmol/min/mg (crude extract, in 50 mM potassium phosphate buffer (pH 7.0) and 1 mM Co2+, at 90°C) [Lin 2011]; 379 µmol/min/mg (after 25.6fold purification, in 50 mM potassium phosphate buffer (pH 7.0) and 1 mM Co2+, at 90°C) [Lin 2011]
Subunits in Caldicellulosiruptor saccharolyticus: homotetramer (4 * 48000, SDS-PAGE) [Lin 2011]; homotetramer (4 * 48292, MALDI-TOF mass spectrometry) [Lin 2011]; homotetramer (4 * 48294, calculated from amino acid sequence) [Lin 2011]
Molecular weight in Caldicellulosiruptor saccharolyticus: 48000 Da (4 * 48000, SDS-PAGE) [Lin 2011]; 48292 Da (4 * 48292, MALDI-TOF mass spectrometry) [Lin 2011]; 48294 Da (4 * 48294, calculated from amino acid sequence) [Lin 2011]; 193400 Da (gel filtration) [Lin 2011]
pH optimum in Caldicellulosiruptor saccharolyticus: 7 [Lin 2011]
Temperature optimum in Caldicellulosiruptor saccharolyticus: 90 °C [Lin 2011]
pH stability in Caldicellulosiruptor saccharolyticus: 4-11 (the enzyme is stable at pH values ranging from 4.0 to 11.0 with more than 80% remaining activity and retains more than 90% activity after a 6 h incubation at 80°C and pH 7.0-8.0. The enzyme activity is fully retained at pH 7-8, 32% remaining at pH 9.0, but becomes inactivated in the pH range from 4.0 to 6.0) [Lin 2011]
Thermal stability in Caldicellulosiruptor saccharolyticus: 80-90 °C (the enzyme shows good thermostability and retains more than 90% activity after a 6 h incubation at 80°C and pH 7.0-8.0. The enzyme is stable at 85°C for 4 h. However, the enzyme activity drops sharply to 30% after 2 h at 90°C, and the half-life at 90°C is around 65 min) [Lin 2011]
Cloning in Caldicellulosiruptor saccharolyticus: expressed in Escherichia coli BL21-CodonPlus (DE3)-RIL cells [Lin 2011]
Purification in Caldicellulosiruptor saccharolyticus: heat treatment, nucleic acid precipitation, and Q-Sepharose ion-exchange chromatography [Lin 2011]
Names used in Caldicellulosiruptor saccharolyticus: L-RhI [Lin 2011]

Protein in Pseudomonas sp.: studied in [Bhuiyan 1997a, Bhuiyan 1998]; L-lyxose-utilizing mutant that produces L-rhamnose isomerase constitutively [Bhuiyan 1997b]
Substrates and products in Pseudomonas sp.: L-Mannose -> L-Fructose (only reverse direction described. At equilibrium the production of L-mannose from L-fructose is 30%) [Bhuiyan 1997a]; L-Rhamnose -> L-Rhamnulose [Bhuiyan 1997a, Bhuiyan 1997b, Bhuiyan 1998]; D-allose -> D-psicose (10% of the activity relative to L-rhamnose) [Bhuiyan 1997b]; D-Gulose -> ? (10% of the activity relative to L-rhamnose) [Bhuiyan 1997b]; D-ribose -> D-ribulose (equilibrium ratio of D-ribose:D-ribulose is 70:30) [Bhuiyan 1997b]; D-ribose -> D-ribulose (16% of the activity relative to L-rhamnose) [Bhuiyan 1997b]; L-lyxose -> L-xylulose (equilibrium ratio of L-lyxose:L-xylulose is 70:30) [Bhuiyan 1997b]; L-lyxose -> L-xylulose (97% of the activity relative to L-rhamnose) [Bhuiyan 1997b]; L-Mannose -> L-Fructose (30% of the activity relative to L-rhamnose) [Bhuiyan 1997b]; L-Mannose -> L-Fructose (equilibrium ratio of L-mannose:L-fructose is 30:70) [Bhuiyan 1997b]; D-allose -> D-psicose (only reverse reaction described) [Bhuiyan 1998]
Metals and ions in Pseudomonas sp.: Mn2+ (immobilized as well as free enzyme requires Mn2+ for maximal activity) [Bhuiyan 1997a]; Co2+ (30% of the activation compared to Mn2+) [Bhuiyan 1997b]; Mg2+ (6% of the activiation compared to Mn2+) [Bhuiyan 1997b]; Mn2+ (activates) [Bhuiyan 1997b]; Mn2+ (1 mM MnCl2 enhances activity 4fold) [Bhuiyan 1997b]
KM in Pseudomonas sp.: 55 mM for L-rhamnose [Bhuiyan 1997b]
Specific activity in Pseudomonas sp.: 109 µmol/min/mg [Bhuiyan 1997b]
Subunits in Pseudomonas sp.: tetramer (4 * 42000, SDS-PAGE) [Bhuiyan 1997b]
Molecular weight in Pseudomonas sp.: 42000 Da (4 * 42000, SDS-PAGE) [Bhuiyan 1997b]; 150000 Da (gel filtration) [Bhuiyan 1997b]
pH optimum in Pseudomonas sp.: 5-11 (immobilized enzyme) [Bhuiyan 1997a]; 9 (free enzyme) [Bhuiyan 1997a]; 9 (50°C) [Bhuiyan 1997b]
pH range in Pseudomonas sp.: 5-11 (pH-range of optimal activity, immobilized enzyme) [Bhuiyan 1997a]; 7-11 (pH 7: about 50% of maximal activity, pH 11: about 40% of maximal activity, free enzyme) [Bhuiyan 1997a]
Temperature optimum in Pseudomonas sp.: 60 °C (immobilized enzyme) [Bhuiyan 1997a, Bhuiyan 1998]; 60 °C (pH 9.0, 10 min) [Bhuiyan 1997b]
pH stability in Pseudomonas sp.: 5-11 (4°C, 24 h, immobilized enzyme remains stable) [Bhuiyan 1997a]; 5-11 (4°C, 24 h, stable) [Bhuiyan 1997b]; 7-11 (4°C, 24 h, pH 7: about 30% loss of activity, pH 9: stable, pH 11: about 10% loss of activity, free enzyme) [Bhuiyan 1997b]
Thermal stability in Pseudomonas sp.: 60 °C (10 min stable, glycine-NaOH buffer, immobilized enzyme) [Bhuiyan 1997a]; 60 °C (pH 9.0, 10 min, stable) [Bhuiyan 1997b]
Stability in Pseudomonas sp.: immobilized enzyme retains about 90% of the initial activity even after five repeated uses in a batch reaction [Bhuiyan 1997a]; immobilized enzyme is stable even after repeated use over 20 d at 40°C [Bhuiyan 1998]
Application in Pseudomonas sp.: synthesis (large scale production of L-mannose from L-fructose by immobilized enzyme) [Bhuiyan 1997a]; synthesis (D-allose production from D-psicose by immobilized enzyme) [Bhuiyan 1998]

Protein in Aeribacillus pallidus: L-rhi (A8CEF6) (fragment; i.e. Geobacillus pallidus, a facultative thermophilic bacterium, strain Y25, gene L-rhi) [Poonperm 2007]
Natural substrates and products in Aeribacillus pallidus: L-Rhamnose <=> L-Rhamnulose [Poonperm 2007]; the enzyme generally occurs in the metabolism of fructose and mannose [Poonperm 2007]
Substrates and products in Aeribacillus pallidus: D-allose <=> D-psicose (35% conversion at 50°C) [Poonperm 2007]; D-gulose <=> D-sorbose [Poonperm 2007]; D-ribose <=> D-ribulose (16% conversion at 50°C) [Poonperm 2007]; L-lyxose <=> L-xylulose [Poonperm 2007]; L-Mannose <=> L-Fructose (25% conversion at 50°C) [Poonperm 2007]; L-tagatose <=> L-talose (10% conversion at 50°C) [Poonperm 2007]; substrate specificity, overview [Poonperm 2007]
Metals and ions in Aeribacillus pallidus: Co2+ (strictly dependent on Mn2+ or Co2+, activates) [Poonperm 2007]; Mn2+ (strictly dependent on Mn2+ or Co2+, activates at 1 mM) [Poonperm 2007]
KM in Aeribacillus pallidus: 4.89 mM for L-rhamnose (pH 7.0, 65°C, recombinant enzyme) [Poonperm 2007]; 16.1 mM for L-Mannose (pH 7.0, 65°C, recombinant enzyme) [Poonperm 2007]; 28.9 mM for L-Lyxose (pH 7.0, 65°C, recombinant enzyme) [Poonperm 2007]; 34.9 mM for D-ribose (pH 7.0, 65°C, recombinant enzyme) [Poonperm 2007]; 41.8 mM for D-allose (pH 7.0, 65°C, recombinant enzyme) [Poonperm 2007]
kcat in Aeribacillus pallidus: 14.2 s-1 for D-allose (pH 7.0, 65°C, recombinant enzyme) [Poonperm 2007]; 31 s-1 for L-Mannose (pH 7.0, 65°C, recombinant enzyme) [Poonperm 2007]; 34.5 s-1 for D-ribose (pH 7.0, 65°C, recombinant enzyme) [Poonperm 2007]; 68 s-1 for L-rhamnose (pH 7.0, 65°C, recombinant enzyme) [Poonperm 2007]; 76.8 s-1 for L-Lyxose (pH 7.0, 65°C, recombinant enzyme) [Poonperm 2007]
Specific activity in Aeribacillus pallidus: 2.58 µmol/min/mg (purified recombinant His-tagged enzyme, substrate D-allose) [Poonperm 2007]; 4.52 µmol/min/mg (purified recombinant His-tagged enzyme, substrate L-mannose) [Poonperm 2007]; 6.33 µmol/min/mg (purified recombinant His-tagged enzyme, substrate D-ribose) [Poonperm 2007]; 19.3 µmol/min/mg (purified recombinant His-tagged enzyme, substrate L-lyxose) [Poonperm 2007]; 77.2 µmol/min/mg (purified recombinant His-tagged enzyme, substrate L-rhamnose) [Poonperm 2007]
Subunits in Aeribacillus pallidus: x * 47636, sequence calculation, x * 47000, SDS-PAGE, native enzyme [Poonperm 2007]
Molecular weight in Aeribacillus pallidus: 47000 Da (x * 47636, sequence calculation, x * 47000, SDS-PAGE, native enzyme) [Poonperm 2007]; 47636 Da (x * 47636, sequence calculation, x * 47000, SDS-PAGE, native enzyme) [Poonperm 2007]
pH optimum in Aeribacillus pallidus: 7 (recombinant enzyme) [Poonperm 2007]
Temperature optimum in Aeribacillus pallidus: 65 °C (recombinant enzyme) [Poonperm 2007]
Temperature range in Aeribacillus pallidus: 50-65 °C [Poonperm 2007]
pH stability in Aeribacillus pallidus: 7-10 (purified recombinant enzyme, stable) [Poonperm 2007]
Thermal stability in Aeribacillus pallidus: 60 °C (60 min, purified recombinant enzyme, pH 7.0, 90% remaining activity) [Poonperm 2007]; 65 °C (60 min, purified recombinant enzyme, pH 7.0, 50% remaining activity) [Poonperm 2007]
Cloning in Aeribacillus pallidus: gene L-rhi, DNA and amino acid sequence determination and analysis, expression of the soluble His6-tagged enzyme in Escherichia coli strain JM109 [Poonperm 2007]
Purification in Aeribacillus pallidus: native enzyme by anion exchange, hydrophobic interaction, and again anion exchange chromatography to apparent homogeneity, recombinant His6-tagged enzyme 3.87fold from Escherichia coli strain JM109 by nickel affinity chromatography to homogeneity [Poonperm 2007]
Names used in Aeribacillus pallidus: L-RhI [Poonperm 2007]

Protein in Halalkalibacterium halodurans: studied in [Doan 2010, Prabhu 2011]
Substrates and products in Halalkalibacterium halodurans: L-Rhamnose <=> L-Rhamnulose (i.e 6-deoxy-L-mannose; product: i.e 6-deoxy-L-fructose) [Doan 2010]; D-gulose -> D-sorbose (5% activity compared to L-rhamnose) [Prabhu 2011]; L-lyxose -> L-xylulose (144% activity compared to L-rhamnose) [Prabhu 2011]; L-Mannose -> L-Fructose (59% activity compared to L-rhamnose) [Prabhu 2011]; L-Rhamnose <=> L-Rhamnulose (100% activity) [Prabhu 2011]; L-talose -> ? (3% activity compared to L-rhamnose) [Prabhu 2011]
Metals and ions in Halalkalibacterium halodurans: Co2+ (required for catalytic activity, 93% activity at 1 mM compared to Mn2+) [Prabhu 2011]; Mg2+ (required for catalytic activity, 57% activity at 1 mM compared to Mn2+) [Prabhu 2011]; Mn2+ (required for catalytic activity, 100% activity at 1 mM) [Prabhu 2011]; enzyme without any metal ions shows a negligible activity. The enzyme activity is not stimulated by Ca2+, Ba2+, Na2+, Fe2+, or Cu2+ [Prabhu 2011]; Zn2+ (required for catalytic activity, 20% activity at 1 mM compared to Mn2+) [Prabhu 2011]
KM in Halalkalibacterium halodurans: 119 mM for L-Mannose (in 50 mM malate buffer, at pH 7.0 and 70°C) [Prabhu 2011]; 528 mM for L-rhamnose (in 50 mM malate buffer, at pH 7.0 and 70°C) [Prabhu 2011]; 771 mM for L-Lyxose (in 50 mM malate buffer, at pH 7.0 and 70°C) [Prabhu 2011]
kcat in Halalkalibacterium halodurans: 88.88 s-1 for L-Mannose (in 50 mM malate buffer, at pH 7.0 and 70°C) [Prabhu 2011]; 149.5 s-1 for L-rhamnose (in 50 mM malate buffer, at pH 7.0 and 70°C) [Prabhu 2011]; 216 s-1 for L-Lyxose (in 50 mM malate buffer, at pH 7.0 and 70°C) [Prabhu 2011]
kcat/KM in Halalkalibacterium halodurans: 0.283 mM-1 s-1 for L-rhamnose (in 50 mM malate buffer, at pH 7.0 and 70°C) [Prabhu 2011]
Subunits in Halalkalibacterium halodurans: x * 48000, SDS-PAGE [Doan 2010]; homodimer (2 * 48000, SDS-PAGE) [Prabhu 2011]; homodimer (2 * 48178, calculated from amino acid sequence) [Prabhu 2011]
Molecular weight in Halalkalibacterium halodurans: 48000 Da (x * 48000, SDS-PAGE) [Doan 2010]; 48000 Da (2 * 48000, SDS-PAGE) [Prabhu 2011]; 48178 Da (2 * 48178, calculated from amino acid sequence) [Prabhu 2011]; 121000 Da (gel filtration) [Prabhu 2011]
pH optimum in Halalkalibacterium halodurans: 7 [Prabhu 2011]
pH range in Halalkalibacterium halodurans: 6-10 (the optimum pH for isomerization is pH 7.0, with 75%, 85%, 92%, and 90% of maximum activity at pH 6.0, 8.0, 9.0 and 10.0, respectively) [Prabhu 2011]
Temperature optimum in Halalkalibacterium halodurans: 70 °C [Prabhu 2011]
pI in Halalkalibacterium halodurans: 5.5 (isoelectric focusing) [Prabhu 2011]
Thermal stability in Halalkalibacterium halodurans: 60-80 °C (the enzyme shows 100% activity for 10 h at 60°C, the half-life of the enzyme is more than 900 min, about 25 min, and 5 min at 60°C, 70°C, and 80°C, respectively) [Prabhu 2011]
Crystal structure in Halalkalibacterium halodurans: hanging drop vapor diffusion method, using 10% (w/v) PEG 8000, 0.1 M HEPES pH 6.0 and 0.2 M sodium acetate [Doan 2010]
Cloning in Halalkalibacterium halodurans: expressed in Escherichia coli BL21(DE3) cells [Doan 2010, Prabhu 2011]
Purification in Halalkalibacterium halodurans: Ni-NTA column chromatography [Doan 2010, Prabhu 2011]
Names used in Halalkalibacterium halodurans: L-RhI [Doan 2010, Prabhu 2011]

Protein in Lactiplantibacillus plantarum: studied in [Noltmann 1972, Domagk 1963, Domagk 1966]
Substrates and products in Lactiplantibacillus plantarum: L-Mannose -> L-Fructose [Noltmann 1972, Domagk 1966]; L-Rhamnose -> L-Rhamnulose [Noltmann 1972, Domagk 1963]; 3-Deoxy-L-rhamnose -> ? (0.6% of the activity with L-rhamnose) [Domagk 1963]; L-Mannose -> L-Fructose (0.6% of the activity with L-rhamnose) [Domagk 1963]; 3-Deoxy-L-rhamnose -> ? [Domagk 1966]; L-Rhamnose -> L-Rhamnulose (the equilibrium is reached at 57% rhamnose and 43% rhamnulose) [Domagk 1966]
Metals and ions in Lactiplantibacillus plantarum: Mn2+ (activates) [Noltmann 1972, Domagk 1963]; Fe2+ (weak activation) [Domagk 1963]; Mn2+ (optimal concentration: 0.12 mM) [Domagk 1966]; Mn2+ (most effective activator of divalent cations tested) [Domagk 1966]
Activators (+) in Lactiplantibacillus plantarum: sulfhydryl reagents (activate) [Domagk 1963, Domagk 1966]; thioglycolate (best activator among sulfhydryl reagents) [Domagk 1963]
Inhibitors (-) in Lactiplantibacillus plantarum: Ca2+ [Domagk 1963]; Cu2+ [Domagk 1963]; Ni2+ [Domagk 1963]; Zn2+ [Domagk 1963]
KM in Lactiplantibacillus plantarum: 0.7 mM for L-rhamnose [Noltmann 1972, Domagk 1966]; 5 mM for L-Mannose [Noltmann 1972, Domagk 1966]
Specific activity in Lactiplantibacillus plantarum: 3 µmol/min/mg [Noltmann 1972]; 31.8 µmol/min/mg [Noltmann 1972, Domagk 1963]
pH optimum in Lactiplantibacillus plantarum: 8.5 [Noltmann 1972, Domagk 1963, Domagk 1966]
pH range in Lactiplantibacillus plantarum: 6-10 (pH 6: about 65% of maximal activity, pH 9.5: about 80% of maximal activity, pH 10.0: about 15% of maximal activity) [Domagk 1963]
Thermal stability in Lactiplantibacillus plantarum: 37 °C (50 h stable, partially purified enzyme) [Domagk 1963]
Storage in Lactiplantibacillus plantarum: -15°C, stable [Domagk 1963]

Protein in Thermobacillus composti: rhaA (L0ECT7) [Xu 2017]
Substrates and products in Thermobacillus composti: D-allose <=> D-psicose [Xu 2017]; D-psicose <=> D-allose [Xu 2017]; L-Mannose <=> L-Fructose [Xu 2017]; L-Rhamnose <=> L-Rhamnulose [Xu 2017]
Metals and ions in Thermobacillus composti: Co2+ (1 mM, 93% of the activity with Mn2+) [Xu 2017]; Mg2+ (1 mM, 64% of the activity with Mn2+) [Xu 2017]; Mn2+ (1 mM, best activator) [Xu 2017]; Ni2+ (1 mM, 78% of the activity with Mn2+) [Xu 2017]
KM in Thermobacillus composti: 33.8 mM for L-rhamnose (pH 7.5, 65°C) [Xu 2017]; 47.9 mM for L-Mannose (pH 7.5, 65°C) [Xu 2017]; 70.4 mM for D-psicose (pH 7.5, 65°C) [Xu 2017]; 87.9 mM for D-allose (pH 7.5, 65°C) [Xu 2017]
kcat/KM in Thermobacillus composti: 0.02 mM-1 s-1 for D-allose (pH 7.5, 65°C) [Xu 2017]; 0.04 mM-1 s-1 for D-psicose (pH 7.5, 65°C) [Xu 2017]; 0.27 mM-1 s-1 for L-Mannose (pH 7.5, 65°C) [Xu 2017]; 0.59 mM-1 s-1 for L-rhamnose (pH 7.5, 65°C) [Xu 2017]
Subunits in Thermobacillus composti: x * 465850, calculated from sequence, x * 46000, SDS-PAGE [Xu 2017]
pH optimum in Thermobacillus composti: 7.5 [Xu 2017]
pH range in Thermobacillus composti: 5-7.5 (more than 60% of maximum activity) [Xu 2017]; 8 (more than 60% loss of activity above) [Xu 2017]
Temperature optimum in Thermobacillus composti: 65 °C [Xu 2017]
Temperature range in Thermobacillus composti: 75 °C (80% of maximum activity) [Xu 2017]
Cloning in Thermobacillus composti: expression in Escherichia coli [Xu 2017]

Protein in Caldicellulosiruptor obsidiansis: rhaA (D9TIY8) [Chen 2018]
Substrates and products in Caldicellulosiruptor obsidiansis: D-allose <=> D-psicose [Chen 2018]; L-fructose <=> L-mannose [Chen 2018]; L-Mannose <=> L-Fructose [Chen 2018]; L-Rhamnose <=> L-Rhamnulose [Chen 2018]
Metals and ions in Caldicellulosiruptor obsidiansis: divalent cation required [Chen 2018]
Activators (+) in Caldicellulosiruptor obsidiansis: Ca2+ (5% of the activity with Co2+) [Chen 2018]; Co2+ (best activator) [Chen 2018]; Fe2+ (21% of the activity with Co2+) [Chen 2018]; Mg2+ (34% of the activity with Co2+) [Chen 2018]; Mn2+ (95% of the activity with Co2+) [Chen 2018]; Ni2+ (39% of the activity with Co2+) [Chen 2018]
Specific activity in Caldicellulosiruptor obsidiansis: 9.6 µmol/min/mg (substrate L-fructose, pH 8.0, 85°C) [Chen 2018]; 13.7 µmol/min/mg (substrate D-allose, pH 8.0, 85°C) [Chen 2018]; 57.9 µmol/min/mg (substrate L-mannose, pH 8.0, 85°C) [Chen 2018]; 277 µmol/min/mg (substrate L-rhamnose, pH 8.0, 85°C) [Chen 2018]
Subunits in Caldicellulosiruptor obsidiansis: x * 48300, claculated from sequence, 4 * 48000, SDS-PAGE [Chen 2018]
pH optimum in Caldicellulosiruptor obsidiansis: 8 [Chen 2018]
Temperature optimum in Caldicellulosiruptor obsidiansis: 85 °C [Chen 2018]
Thermal stability in Caldicellulosiruptor obsidiansis: 70 °C (half-life 24.75 h, presence of Co2+) [Chen 2018]; 80 °C (half-life 4.15 h, presence of Co2+) [Chen 2018]; 85 °C (half-life 3.3 h, presence of Co2+) [Chen 2018]
Names used in Caldicellulosiruptor obsidiansis: COB47_0655 [Chen 2018]

Protein in Escherichia coli: studied in [Noltmann 1972, Domagk 1966, Garcia-Junceda 1995, Badia 1989]; mutants adapted to grow on L-lyxose [Badia 1991]; rhaA (P32170) [Korndörfer 2000]
Natural substrates and products in Escherichia coli: in mutants adapted to grow on L-lyxose: enzyme of the rhamnose metabolism and L-lyxose metabolism, inducable by L-rhamnose or L-lyxose [Badia 1991]
Substrates and products in Escherichia coli: L-Rhamnose -> L-Rhamnulose [Noltmann 1972, Domagk 1966, Garcia-Junceda 1995, Badia 1989, Badia 1991]; L-lyxose -> L-xylulose [Badia 1991]; L-Mannose <=> L-Fructose [Badia 1991]
Metals and ions in Escherichia coli: Co2+ (activates) [Noltmann 1972]; Mn2+ (activates) [Noltmann 1972]; Co2+ (most effective activator of metal ions tested) [Domagk 1966]; Mn2+ [Domagk 1966]; Mn2+ (in the crystal structure, although not necessarily in vivo, rhamnose isomerase appears to bind Zn2+ at a structural site. In the presence of substrate the enzyme also binds Mn2+ at a nearby catalytic site) [Korndörfer 2000]; Zn2+ (in the crystal structure, although not necessarily in vivo, rhamnose isomerase appears to bind Zn2+ at a structural site. In the presence of substrate the enzyme also binds Mn2+ at a nearby catalytic site) [Korndörfer 2000]
Inhibitors (-) in Escherichia coli: L-rhamnitol [Korndörfer 2000]; PCMB [Korndörfer 2000]
KM in Escherichia coli: 1.7 mM for L-rhamnulose [Noltmann 1972]; 2 mM for L-rhamnose [Noltmann 1972, Badia 1991]; 5 mM for L-Mannose (L-lyxose) [Badia 1991]
Subunits in Escherichia coli: x * 47000, SDS-PAGE [Badia 1991]
Molecular weight in Escherichia coli: 47000 Da (x * 47000, SDS-PAGE) [Badia 1991]
pH optimum in Escherichia coli: 7.6 [Noltmann 1972]
Crystal structure in Escherichia coli: hanging-drop vapor diffusion method [Korndörfer 2000]

References:
[Noltmann 1972] Noltmann, E.A. Aldose-ketose isomerases (1972), The Enzymes, 3rd Ed. (Boyer, P. D. , ed. ), 6, 271-354.
[Domagk 1963] Domagk, G.F.; Zech, R. Ueber den Abbau der Desoxyzucker durch Bacterienenzyme. I. L-Rhamnose-isomerase aus Lactobacillus plantarum (1963), Biochem. Z., 339, 145-153.
[Domagk 1966] Domagk, G.F.; Zech, R. L-Rhamnose isomerase (1966), Methods Enzymol., 9, 579-582.
[Bhuiyan 1997a] Bhuiyan, S.H.; Itami, Y.; Izumori, K. Immobilization of L-rhamnose isomerase and its application in L-mannose production from L-fructose (1997), J. Ferment. Bioeng., 84, 558-562.
[Bhuiyan 1997b] Bhuiyan, S.H.; Itami, Y.; Izumori, K. Isolation of an L-rhamnose isomerase-constitutive mutant of Pseudomonas sp. strain LL172: purification and characterization of the enzyme (1997), J. Ferment. Bioeng., 84, 319-323.
[Bhuiyan 1998] Bhuiyan, S.H.; Itami, Y.; Rokui, Y.; Katayama, T.; Izumori, K. D-Allose production from D-psicose using immobilized D-rhamnose isomerase (1998), J. Ferment. Bioeng., 85, 539-541.
[Garcia-Junceda 1995] Garcia-Junceda, E.; Shen, G.J.; Alajarin, R.; Wong, C.H. Cloning and overexpression of rhamnose isomerase and fucose isomerase (1995), Bioorg. Med. Chem., 3, 1349-1355.
[Badia 1989] Badia, J.; Baldoma, L.; Aguilar, J.; Boronat, A. Identification of the rhaA, rhaB and rhaD gene products from Escherichia coli K-12 (1989), FEMS Microbiol. Lett., 65, 253-258.
[Badia 1991] Badia, J.; Gimenez, R.; Baldoma, L.; Barnes, E.; Fessner, W.D.; Aguilar, J. L-Lyxose metabolism employs the L-rhamnose pathway in mutant cells of Escherichia coli adapted to grow on L-lyxose (1991), J. Bacteriol., 173, 5144-5150.
[Korndörfer 2000] Korndörfer, I.P.; Fessner, W.D.; Matthews, B.W. The structure of rhamnose isomerase from Escherichia coli and its relation with xylose isomerase illustrates a change between inter and intra-subunit complementation during evolution (2000), J. Mol. Biol., 300, 917-933.
[Poonperm 2007] Poonperm, W.; Takata, G.; Okada, H.; Morimoto, K.; Granstroem, T.B.; Izumori, K. Cloning, sequencing, overexpression and characterization of L-rhamnose isomerase from Bacillus pallidus Y25 for rare sugar production (2007), Appl. Microbiol. Biotechnol., 76, 1297-1307.
[Doan 2010] Doan, T.N.; Prabhu, P.; Kim, J.K.; Ahn, Y.J.; Natarajan, S.; Kang, L.W.; Park, G.T.; Lim, S.B.; Lee, J.K. Crystallization and preliminary X-ray crystallographic analysis of L-rhamnose isomerase with a novel high thermostability from Bacillus halodurans (2010), Acta Crystallogr. Sect. F, 66, 677-680.
[Prabhu 2011] Prabhu, P.; Doan, T.T.; Jeya, M.; Kang, L.W.; Lee, J.K. Cloning and characterization of a rhamnose isomerase from Bacillus halodurans (2011), Appl. Microbiol. Biotechnol., 89, 635-644.
[Lin 2010] Lin, C.J.; Tseng, W.C.; Lin, T.H.; Liu, S.M.; Tzou, W.S.; Fang, T.Y. Characterization of a thermophilic L-rhamnose isomerase from Thermoanaerobacterium saccharolyticum NTOU1 (2010), J. Agric. Food Chem., 58, 10431-10436.
[Kim 2013] Kim, Y.S.; Shin, K.C.; Lim, Y.R.; Oh, D.K. Characterization of a recombinant L-rhamnose isomerase from Dictyoglomus turgidum and its application for L-rhamnulose production (2013), Biotechnol. Lett., 35, 259-264.
[Lin 2011] Lin, C.J.; Tseng, W.C.; Fang, T.Y. Characterization of a thermophilic L-rhamnose isomerase from Caldicellulosiruptor saccharolyticus ATCC 43494 (2011), J. Agric. Food Chem., 59, 8702-8708.
[Chen 2018] Chen, Z.; Xu, W.; Zhang, W.; Zhang, T.; Jiang, B.; Mu, W. Characterization of a thermostable recombinant L-rhamnose isomerase from Caldicellulosiruptor obsidiansis OB47 and its application for the production of L-fructose and L-rhamnulose (2018), J. Sci. Food Agric., 98, 2184-2193 .
[Xu 2017] Xu, W.; Zhang, W.; Tian, Y.; Zhang, T.; Jiang, B.; Mu, W. Characterization of a novel thermostable L-rhamnose isomerase from Thermobacillus composti KWC4 and its application for production of D-allose (2017), Process Biochem., 53, 153-161 .